Pathway: LPS lipid A biosynthesis
Organism: Vibrio parahaemolyticus serotype O3:K6 (strain RIMD 2210633)

Class: Bacterial outer membrane biogenesis

Member: Bifunctional protein GlmU, gene glmU (VP3067), UniProt Q87KB0, EC 2.7.7.23, 2.3.1.157
  alpha-D-glucosamine 1-phosphate + acetyl-CoA = N-acetyl-alpha-D-glucosamine 1-phosphate + CoA + H(+) [RHEA:13725]
  N-acetyl-alpha-D-glucosamine 1-phosphate + UTP + H(+) = UDP-N-acetyl-alpha-D-glucosamine + diphosphate [RHEA:13509]
  Cofactors: Mg(2+)
  Location: Cytoplasm
  Evidence for the pathway: by sequence model
Member: Lipid-A-disaccharide synthase, gene lpxB (VP2305), UniProt Q87MF0, EC 2.4.1.182
  a lipid X + a UDP-2-N,3-O-bis[(3R)-3-hydroxyacyl]-alpha-D-glucosamine = a lipid A disaccharide + UDP + H(+) [RHEA:67828]
  Function: Condensation of UDP-2,3-diacylglucosamine and 2,3-diacylglucosamine-1-phosphate to form lipid A disaccharide, a precursor of lipid A, a phosphorylated glycolipid that anchors the lipopolysaccharide to the outer membrane of the cell.
  Evidence for the pathway: by sequence model
Member: UDP-3-O-acylglucosamine N-acyltransferase, gene lpxD (VP2308), UniProt Q87ME7, EC 2.3.1.191
  a UDP-3-O-[(3R)-3-hydroxyacyl]-alpha-D-glucosamine + a (3R)-hydroxyacyl-[ACP] = a UDP-2-N,3-O-bis[(3R)-3-hydroxyacyl]-alpha-D-glucosamine + holo-[ACP] + H(+) [RHEA:53836]
  Evidence for the pathway: by sequence model
